Peptidoglycan biosynthesis in Corynebacterium jeikeium (strain K411)

Class: Cell wall biogenesis

Member: D-alanine--D-alanine ligase, gene ddl (jk1217), UniProt Q4JUX6, EC 6.3.2.4
  2 D-alanine + ATP = D-alanyl-D-alanine + ADP + phosphate + H(+) [RHEA:11224]
  Cofactors: Mg(2+), Mn(2+)
  Location: Cytoplasm
  Evidence for the pathway: by sequence model
Member: Phospho-N-acetylmuramoyl-pentapeptide-transferase, gene mraY (jk0747), UniProt Q4JW98, EC 2.7.8.13
  UDP-N-acetyl-alpha-D-muramoyl-L-alanyl-gamma-D-glutamyl-meso-2,6-diaminopimeloyl-D-alanyl-D-alanine + di-trans,octa-cis-undecaprenyl phosphate = di-trans,octa-cis-undecaprenyl diphospho-N-acetyl-alpha-D-muramoyl-L-alanyl-D-glutamyl-meso-2,6-diaminopimeloyl-D-alanyl-D-alanine + UMP [RHEA:28386]
  Cofactors: Mg(2+)
  Location: Cell membrane; Multi-pass membrane protein
  Evidence for the pathway: by sequence model
Member: UDP-N-acetylglucosamine 1-carboxyvinyltransferase, gene murA (jk0398), UniProt Q4JXA4, EC 2.5.1.7
  phosphoenolpyruvate + UDP-N-acetyl-alpha-D-glucosamine = UDP-N-acetyl-3-O-(1-carboxyvinyl)-alpha-D-glucosamine + phosphate [RHEA:18681]
  Location: Cytoplasm
  Function: Cell wall formation. Adds enolpyruvyl to UDP-N-acetylglucosamine.
  Evidence for the pathway: by sequence model
Member: UDP-N-acetylenolpyruvoylglucosamine reductase, gene murB (jk1919), UniProt Q4JSV7, EC 1.3.1.98
  UDP-N-acetyl-alpha-D-muramate + NADP(+) = UDP-N-acetyl-3-O-(1-carboxyvinyl)-alpha-D-glucosamine + NADPH + H(+) [RHEA:12248]
  Cofactors: FAD
  Location: Cytoplasm
  Evidence for the pathway: by sequence model
Member: UDP-N-acetylmuramate--L-alanine ligase, gene murC (jk0751), UniProt Q4JW94, EC 6.3.2.8
  UDP-N-acetyl-alpha-D-muramate + L-alanine + ATP = UDP-N-acetyl-alpha-D-muramoyl-L-alanine + ADP + phosphate + H(+) [RHEA:23372]
  Location: Cytoplasm
  Function: Cell wall formation.
  Evidence for the pathway: by sequence model
Member: UDP-N-acetylmuramoylalanine--D-glutamate ligase, gene murD (jk0748), UniProt Q4JW97, EC 6.3.2.9
  UDP-N-acetyl-alpha-D-muramoyl-L-alanine + D-glutamate + ATP = UDP-N-acetyl-alpha-D-muramoyl-L-alanyl-D-glutamate + ADP + phosphate + H(+) [RHEA:16429]
  Location: Cytoplasm
  Evidence for the pathway: by sequence model
Member: UDP-N-acetylglucosamine--N-acetylmuramyl-(pentapeptide) pyrophosphoryl-undecaprenol N-acetylglucosamine transferase, gene murG (jk0750), UniProt Q4JW95, EC 2.4.1.227
  di-trans,octa-cis-undecaprenyl diphospho-N-acetyl-alpha-D-muramoyl-L-alanyl-D-glutamyl-meso-2,6-diaminopimeloyl-D-alanyl-D-alanine + UDP-N-acetyl-alpha-D-glucosamine = di-trans,octa-cis-undecaprenyl diphospho-[N-acetyl-alpha-D-glucosaminyl-(1->4)]-N-acetyl-alpha-D-muramoyl-L-alanyl-D-glutamyl-meso-2,6-diaminopimeloyl-D-alanyl-D-alanine + UDP + H(+) [RHEA:31227]
  Location: Cell membrane; Peripheral membrane protein; Cytoplasmic side
  Function: Cell wall formation. Catalyzes the transfer of a GlcNAc subunit on undecaprenyl-pyrophosphoryl-MurNAc-pentapeptide (lipid intermediate I) to form undecaprenyl-pyrophosphoryl-MurNAc-(pentapeptide)GlcNAc (lipid intermediate II).
  Evidence for the pathway: by sequence model
